Caption: Comparison of metabolic networks of an uninfected and a MS2 phage-infected Escherichia coli cell. Thick flux arrows represent high reaction fluxes, whereas the thinner flux arrows represent low reaction fluxes. Biosynthesis of amino acids is upregulated in infected cells. NADPH is a pre-cursor that is required in the biosynthesis of most of the amino acids. The pentose phosphate pathway provides NADPH and is therefore upregulated in infected cells. This up-regulation is due to the diversion of a major portion of glucose-6-phosphate (g6p) to the pentose phosphate pathway instead of the glycolytic pathway. The glycolytic pathway is not affected because the loss of g6p is made up by the gain in the amounts of the by-products of the pentose phosphate pathway, fructose-6-phosphate and glyceraldehyde 3-phosphate, which are fed back into the glycolytic pathway.
Paper: Metabolic investigation of host/pathogen interaction using MS2-infected Escherichia coli. Rishi Jain, et al. BMC Syst Biol. 2009;3:121-121. PMC2813233, F5
Pathway figure: Comparison of metabolic networks of an uninfected and a MS2 phage-infected Escherichia coli cell
